1-(9Z-octadecenoyl)-2-(5Z,8Z,11Z,14Z-eicosatetraenoyl)-sn-glycero-3-phospho-1D-myo-inositol + H2O = 2-(5Z,8Z,11Z,14Z-eicosatetraenoyl)-sn-glycero-3-phospho-(1D-myo-inositol) + (9Z)-octadecenoate + H(+)
Rhea reaction RHEA:76975

Participants:
- 1-(9Z-octadecenoyl)-2-(5Z,8Z,11Z,14Z-eicosatetraenoyl)-sn-glycero-3-phospho-1D-myo-inositol [1-oleoyl-2-arachidonoyl-sn-glycero-3-phospho-1D-myo-inositol(1−)]: CHEBI:78765; formula C47H80O13P, charge -1; SMILES CCCCC/C=C\C/C=C\C/C=C\C/C=C\CCCC(=O)O[C@H](COC(=O)CCCCCCC/C=C\CCCCCCCC)COP(=O)([O-])O[C@@H]1[C@H](O)[C@H](O)[C@@H](O)[C@H](O)[C@H]1O
- H2O [water]: CHEBI:15377; formula H2O, charge 0; SMILES O
- 2-(5Z,8Z,11Z,14Z-eicosatetraenoyl)-sn-glycero-3-phospho-(1D-myo-inositol) [2-arachidonoyl-sn-glycero-3-phospho-(1D-myo-inositol)(1−)]: CHEBI:193055; formula C29H48O12P, charge -1; SMILES CCCCC/C=C\C/C=C\C/C=C\C/C=C\CCCC(=O)O[C@H](CO)COP(=O)([O-])O[C@@H]1[C@H](O)[C@H](O)[C@@H](O)[C@H](O)[C@H]1O
- (9Z)-octadecenoate [oleate]: CHEBI:30823; formula C18H33O2, charge -1; SMILES CCCCCCCC/C=C\CCCCCCCC(=O)[O-]
- H(+) [hydron]: CHEBI:15378; formula H, charge 1; SMILES [H+]
Reaction SMILES (left to right): CCCCC/C=C\C/C=C\C/C=C\C/C=C\CCCC(=O)O[C@H](COC(=O)CCCCCCC/C=C\CCCCCCCC)COP(=O)([O-])O[C@@H]1[C@H](O)[C@H](O)[C@@H](O)[C@H](O)[C@H]1O.[H]O[H]>>CCCCC/C=C\C/C=C\C/C=C\C/C=C\CCCC(=O)O[C@H](CO)COP(=O)([O-])O[C@@H]1[C@H](O)[C@H](O)[C@@H](O)[C@H](O)[C@H]1O.CCCCCCCC/C=C\CCCCCCCC(=O)[O-].[H+]
Status: approved, chemically balanced.
Gene Ontology function: GO:0008970 glycerophospholipid phospholipase A1 activity
Specific form of: a 1-acyl-2-(5Z,8Z,11Z,14Z-eicosatetraenoyl)-sn-glycero-3-phospho-(1D-myo-inositol) + H2O = 2-(5Z,8Z,11Z,14Z-eicosatetraenoyl)-sn-glycero-3-phospho-(1D-myo-inositol) + a fatty acid + H(+) (RHEA:73971)

Enzymes curated in Swiss-Prot (3 proteins, 3 organisms):
- Bos taurus (Bovine): DDHD1, Phospholipase DDHD1 (O46606; physiological direction left-to-right; by similarity)
- Homo sapiens (Human): DDHD1, Phospholipase DDHD1 (Q8NEL9; physiological direction left-to-right; curator inference; PMID:37189713)
- Mus musculus (Mouse): Ddhd1, Phospholipase DDHD1 (Q80YA3; physiological direction left-to-right; curator inference; PMID:37189713)

Literature: PMID:37189713
